CD74 antigen
KEGG ortholog K06505
Symbol: CD74, DHLAG

## Pathways
* Antigen processing and presentation (map04612)
* Tuberculosis (map05152)
* Herpes simplex virus 1 infection (map05168)

## Functional classification
* KEGG Orthology (KO) > Brite Hierarchies > Protein families: signaling and cellular processes > CD molecules
* KEGG Orthology (KO) > Brite Hierarchies > Protein families: signaling and cellular processes > Proteoglycans
* CD molecules > Proteins
* Proteoglycans > Cell surface proteoglycans > Others

## Genes in model organisms
* Homo sapiens (human): CD74
* Mus musculus (house mouse): Cd74
* Rattus norvegicus (rat): Cd74
* Danio rerio (zebrafish): cd74a

## References
* Claesson L et al. cDNA clone for the human invariant gamma chain of class II histocompatibility antigens and its implications for the protein structure. Proc Natl Acad Sci U S A 80:7395-9 (1983) PMID:6324166
* Berkova Z et al. CD74 interferes with the expression of fas receptor on the surface of lymphoma cells. J Exp Clin Cancer Res 33:80 (2014) doi:10.1186/s13046-014-0080-y
